Relations of Homo sapiens DYNLT2 in Comparative Toxicogenomics Database, through Pathway Commons
Pathway Commons computed the links between genes from records about chemicals. Many just mean that two genes share a chemical or a treatment in the cited papers.

DYNLT2 has its expression controlled by NOG [PMID 27188386].
DYNLT2 is affected by CGP 52608 [PMID 28238834]; Vincristine [PMID 23649840]; acrylamide [PMID 32763439]; bis(2-ethylhexyl) phthalate [PMID 31163220]; cadmium dichloride [PMID 18560533]; dorsomorphin [PMID 27188386]; ethyl methanesulfonate [PMID 23649840]; iron dichloride [PMID 35984750]; methylmercury chloride [PMID 28001369]; ozone [PMID 35430440]; pentanal [PMID 26079696]; valproic acid [PMID 23179753, 24383497, 26272509, 27188386, 29154799].
DYNLT2 is in a complex with RORA.